A lipid-related gene of Arabidopsis thaliana (LIPID MAPS Proteome Database).

EC Number: 2.7.1.67
Catalytic Activity: ATP + 1-phosphatidyl-1D-myo-inositol = ADP + 1-phosphatidyl-1D-myo-inositol 4-phosphate.
Function: The phosphorylation of phosphatidylinositol (PI) to PI4P is the first committed step in the generation of phosphatidylinositol 4,5-bisphosphate (PIP2), a precursor of the second messenger inositol 1,4,5-trisphosphate (InsP3). {ECO:0000250}.
Induction: By salt. {ECO:0000269 PubMed:23323832}.
Similarity: Belongs to the PI3/PI4-kinase family. Type II PI4K subfamily. {ECO:0000305}.
Similarity: Contains 1 PI3K/PI4K domain. {ECO:0000305}.
Similarity: Contains 2 ubiquitin-like domains. {ECO:0000255 PROSITE-ProRule:PRU00214}.
Subcellular Location: Membrane {ECO:0000269 PubMed:23323832}; Peripheral membrane protein {ECO:0000269 PubMed:23323832}; Cytoplasmic side {ECO:0000269 PubMed:23323832}.
GO function: 1-phosphatidylinositol 4-kinase activity (IEA)
GO process: response to salt stress (IDA)
GO component: membrane (IEA)
Domains: Phosphatidylinositol 3-/4-kinase, catalytic domain; Ubiquitin-like; Ubiquitin-related domain

Together, these records describe AT1G64460, Protein kinase superfamily protein (Arabidopsis thaliana).